glutaconyl-CoA decarboxylase
Rhea reaction RHEA:23972

Enzyme classification: EC 7.2.4.5, glutaconyl-CoA decarboxylase
Equation: (2E)-glutaconyl-CoA + Na(+)(in) + H(+) = (2E)-butenoyl-CoA + Na(+)(out) + CO2
Left side:
- (2E)-glutaconyl-CoA [trans-4-carboxybut-2-enoyl-CoA(5−)]: CHEBI:57353; formula C26H35N7O19P3S, charge -5; SMILES CC(C)(COP(=O)([O-])OP(=O)([O-])OC[C@H]1O[C@@H](n2cnc3c(N)ncnc32)[C@H](O)[C@@H]1OP(=O)([O-])[O-])[C@@H](O)C(=O)NCCC(=O)NCCSC(=O)/C=C/CC(=O)[O-]
- Na(+) [sodium(1+)] (inside): CHEBI:29101; formula Na, charge 1; SMILES [Na+]
- H(+) [hydron]: CHEBI:15378; formula H, charge 1; SMILES [H+]
Right side:
- (2E)-butenoyl-CoA [crotonoyl-CoA(4−)]: CHEBI:57332; formula C25H36N7O17P3S, charge -4; SMILES C/C=C/C(=O)SCCNC(=O)CCNC(=O)[C@H](O)C(C)(C)COP(=O)([O-])OP(=O)([O-])OC[C@H]1O[C@@H](n2cnc3c(N)ncnc32)[C@H](O)[C@@H]1OP(=O)([O-])[O-]
- Na(+) [sodium(1+)] (outside): CHEBI:29101; formula Na, charge 1; SMILES [Na+]
- CO2 [carbon dioxide]: CHEBI:16526; formula CO2, charge 0; SMILES O=C=O
Reaction SMILES (left to right): CC(C)(COP(=O)([O-])OP(=O)([O-])OC[C@H]1O[C@@H](N2C=NC3=C2N=CN=C3N)[C@H](O)[C@@H]1OP(=O)([O-])[O-])[C@@H](O)C(=O)NCCC(=O)NCCSC(=O)/C=C/CC(=O)[O-].[Na+].[H+]>>C/C=C/C(=O)SCCNC(=O)CCNC(=O)[C@H](O)C(C)(C)COP(=O)([O-])OP(=O)([O-])OC[C@H]1O[C@@H](N2C=NC3=C2N=CN=C3N)[C@H](O)[C@@H]1OP(=O)([O-])[O-].[Na+].O=C=O
Status: approved, transport across a membrane, chemically balanced.
Gene Ontology function: GO:0018801 glutaconyl-CoA decarboxylase activity
Cross-references: MetaCyc GLUTACONYL-COA-DECARBOXYLASE-RXN; KEGG R03028

Enzymes curated in Swiss-Prot (4 proteins, 1 organisms):
- Acidaminococcus fermentans (strain ATCC 25085 / DSM 20731 / CCUG 9996 / CIP 106432 / VR4): gcdA, Glutaconyl-CoA decarboxylase subunit alpha (Q06700); gcdB, Glutaconyl-CoA decarboxylase subunit beta (Q9ZAA6); gcdC, Glutaconyl-CoA decarboxylase subunit gamma (Q9ZAA7); gcdD, Glutaconyl-CoA decarboxylase subunit delta (Q9ZAA8)

Literature: PMID:6628393, PMID:11248185
